Possible Homo sapiens genes, matched automatically to the figure's text: KLF2, TCF7L2, FOXP1, NLRP3, ATF2

Caption: The schematic illustration of the beneficial roles of Kruppel-like transcription factor 2 (KLF2) in atherosclerosis. KLF2 has multiple beneficial roles in atherosclerosis. For vascular smooth muscle, KLF2 enhances nitric oxide bioavailability, thereby promoting vasodilatory responses. For metabolism, KLF2 promotes steatolysis through nuclear factor erythroid 2–related factor 2 (NRF2)/Transcription factor 7-like 2 (TCF7L2) pathway; For endothelium aspect, KLF2 prevents endothelial injury through activation of cystathionine γ-lyase and maintaining autophagic function; For anti-inflammatory effects, KLF2 inhibits proinflammatory responses through multiple mechanisms: reducing macrophage infiltration via lncRNA MANTIS, suppressing the forkhead box protein p1 (Foxp1) and NOD-like receptor protein 3 (NLRP3) inflammasome to inhibit pyroptosis, repressing proinflammatory transcription by silencing the miR-150 promoter and inhibiting NF-κB and activating transcription factor 2 (ATF2), and blocking coxsackievirus-adenovirus receptor (CAR)-mediated neutrophil migration via the KLF2/activator protein-1 (AP-1) axis. In the diagram, red “+” symbols (promotion) and green “−“ symbols (inhibition) are used to indicate how KLF2 influences various biological processes involved in atherosclerosis
Paper: Decoding the Kruppel-like Transcription Factors in Atherosclerosis: Insight from Molecular and Translational Perspectives. Yiyang Cao, et al. Int J Mol Sci. 2025 Dec;26(23). PMC12692229, F2
Pathway figure: Schematic illustration of the beneficial roles of Kruppel-like transcription factor 2 (KLF2) in atherosclerosis
